Understanding the link between oxidative stress and the gut microbiota in terms of neurodegeneration and neuroprotection
Role of Microbial Toxins in Neurodegenerative Diseases: Insights and Future Perspectives. Alka Ashok Singh, et al. Biomolecules. 2026 Jun;16(6). PMC13297615, F4

Understanding the link between oxidative stress and the gut microbiota in terms of neurodegeneration and neuroprotection. The colors and directional arrows represent pathological (red) versus healthy (green) pathways and their respective directional regulation as labeled. Reprinted from [119], Copyright @ 2022 by author and Elsevier B.V. on behalf of Cairo University
